Alitretinoin
Bos taurus, Comparative Toxicogenomics Database, MeSH D000077556

Alitretinoin results in increased expression of mRNA:
- MDK (PMID 14502603)
